# Tripelennamine
KEGG compound C07180

## Properties
- Formula: C16H21N3
- Exact mass: 255.1735
- Mol weight: 255.36

## Comment
- Same as: D08645

## Cross-references
- CAS: 91-81-6
- PubChem: 9389
- ChEBI: 9741
- J-GLOBAL: J4.349D
